Dichlorvos (USAN/INN)
KEGG drug D03791
Also called: Atgard (TN)

[Properties]
- Formula: C4H7Cl2O4P
- Exact mass: 219.9459
- Mol weight: 220.97

[Efficacy]
- Anthelmintic, Acetylcholinesterase inhibitor

[Targets]
- acetylcholinesterase (AChE)

[Pathways of the targets]
- Cholinergic synapse (ko04725)

[Interactions]
- Drug interaction

[Class]
- Neuropsychiatric agent
- DG01595  Cholinesterase inhibitor
- DG01593  Acetylcholinesterase inhibitor

[Classification]
- Classification of Japanese OTC drugs > Agents for sanitation > 82 Pesticides
- Risk category of Japanese OTC drugs > First-class OTC drugs > Inorganic and organic chemicals > Dichlorvos
- Risk category of Japanese OTC drugs > Second-class OTC drugs > Not used for human > Insecticides
- Drug groups > Neuropsychiatric agent > DG01595  Cholinesterase inhibitor > DG01593  Acetylcholinesterase inhibitor

[Comment]
- Organophosphate compound
- Same as: C14430

[Cross-references]
- CAS: 62-73-7
- PubChem: 17397879
- ChEBI: 34690
- LigandBox: D03791
- NIKKAJI: J2.352C
